Organism: Mus musculus

Ligands in cell-cell communication lists:
DA (made or released through Th+Ddc+Slc18a1+Slc18a2): listed by NeuronChatDB; Neurotransmitter
Dopamine: listed by MEBOCOST; metabolite enzyme
NE (made or released through Th+Ddc+Dbh+Slc18a1+Slc18a2): listed by NeuronChatDB; Neurotransmitter
Norepinephrine: listed by MEBOCOST; metabolite enzyme

Receptor: Comt
Protein name: Catechol O-methyltransferase